Regulon: CalR regulon
Organism: Shewanella baltica OS155
Source: RegPrecise 3
Regulator type: Transcription factor
Regulation mode: repressor
Size: 2 genes in 1 operons
Method: comparative genomics reconstruction; positions are relative to the first gene's start codon
Biological process: Utilization of aromatic compounds
Regulator family: TetR
Regulator locus tag: Sbal_3333
Regulog: CalR - Shewanellaceae

Regulated operons:
Operon calB-calR
  Site: AACCGACTAATCAGTCGGTA at -125 (score 6.9)
  calB (Sbal_3332): Probable coniferyl aldehyde dehydrogenase (EC 1.2.1.68)
  calR (Sbal_3333): Transcriptional regulator, TetR family
